A compound

Properties
  Formula: C19H28O3
  Exact mass: 304.2038
  Mol weight: 304.4238

Classification
  Lipids > ST  Sterol lipids > ST02 Steroids > ST0202 C19 steroids (androgens) and derivatives

The compound described above: 6beta-Hydroxytestosterone
KEGG compound C14497
Also called: 6beta,17beta-Dihydroxyandrost-4-en-3-one

Cross-references
  CAS: 62-99-7
  PubChem: 17395497
  ChEBI: 34477
  LIPIDMAPS: LMST02020054
  NIKKAJI: J239.113I
